Organism: Leptospira interrogans serogroup Icterohaemorrhagiae serovar copenhageni (strain Fiocruz L1-130)

Sub-pathway: riboflavin from 2-hydroxy-3-oxobutyl phosphate and 5-amino-6-(D-ribitylamino)uracil
Step 1 of 2: 6,7-dimethyl-8-ribityllumazine synthase, gene ribH (LIC_10403), UniProt P61724, EC 2.5.1.78
  (2S)-2-hydroxy-3-oxobutyl phosphate + 5-amino-6-(D-ribitylamino)uracil = 6,7-dimethyl-8-(1-D-ribityl)lumazine + phosphate + 2 H2O + H(+) [RHEA:26152]
  Evidence for the pathway: by sequence model

Pathway: riboflavin biosynthesis (cofactor biosynthesis) in Leptospira interrogans serogroup Icterohaemorrhagiae serovar copenhageni (strain Fiocruz L1-130).
